A KEGG ortholog group

Pathways:
cAMP signaling pathway (map04024)

Functional classification:
KEGG Orthology (KO) > Brite Hierarchies > Protein families: genetic information processing > Membrane trafficking
KEGG Orthology (KO) > Brite Hierarchies > Protein families: signaling and cellular processes > Transporters
Membrane trafficking > Endoplasmic reticulum (ER) - Golgi transport > Others > FXYD proteins
Transporters > Other transporters > Pores ion channels

The ortholog described above: FXYD domain-containing ion transport regulator 1
KEGG ortholog K13360
Symbol: FXYD1, PLM

Genes in model organisms:
Homo sapiens (human): FXYD1
Mus musculus (house mouse): Fxyd1
Rattus norvegicus (rat): Fxyd1

Cross-references:
GO: 0005254 0017080
TC: 1.A.27.1.1

References:
Chen LS et al. Characterization of the human and rat phospholemman (PLM) cDNAs and localization of the human PLM gene to chromosome 19q13.1. Genomics 41:435-43 (1997) PMID:9169143
